# THRA mutation
KEGG variant 7067v1, Homo sapiens
Type: Loss of function
Gene: THRA  thyroid hormone receptor alpha

Variations
* mutations; OmimVar: 190120

Networks
* TRH-TSH-TH signaling (nt06322)

Diseases
* Congenital nongoitrous hypothyroidism (CHNG) (H00250)

References
* Vlaeminck-Guillem V et al. TRalpha receptor mutations extend the spectrum of syndromes of reduced sensitivity to thyroid hormone. Presse Med 44:1103-12 (2015) doi:10.1016/j.lpm.2015.07.022
* Bassett JH and Williams GR. Role of Thyroid Hormones in Skeletal Development and Bone Maintenance. Endocr Rev 37:135-87 (2016) doi:10.1210/er.2015-1106
* Dumitrescu AM and Refetoff S. Impaired Sensitivity to Thyroid Hormone: Defects of Transport, Metabolism and Action Endotext (2000)
* Singh BK and Yen PM. A clinician's guide to understanding resistance to thyroid hormone due to receptor mutations in the TRalpha and TRbeta isoforms. Clin Diabetes Endocrinol 3:8 (2017) doi:10.1186/s40842-017-0046-z
* Cortes E et al. Cellulitis and spondylitis due to Streptococcus pneumoniae. Clin Infect Dis 21:696 (1995) PMID:8527577
